Organism: Homo sapiens
Category: Metabolite Pathway / Metabolic

## Proteins
Solute carrier organic anion transporter family member 1B1 (SLCO1B1, Q9Y6L6)

## Compounds and other labels in the diagram
Chlormerodrin; Liver

## Summary
Chlormerodrin is a drug that is not metabolized by the human body as determined by current research and biotransformer analysis. Chlormerodrin passes through the liver and is then excreted from the body mainly through the kidney.

## References
PMID 29126136, PMID 10358072, PMID 10601278, PMID 10644574

Pathway: Chlormerodrin Drug Metabolism (SMP0130645, PW132313)